A compound

Properties:
Formula: C16H22ClNO3
Exact mass: 311.1288
Mol weight: 311.8038

Classification:
Pesticides > Obsolete pesticides > Herbicides > Anilide herbicides

The compound described above: Diethatyl-ethyl
KEGG compound C19051

Cross-references:
CAS: 38727-55-8
PubChem: 124489723
ChEBI: 82178
